Reaction: Pyruvate + Hypotaurine <-> L-Alanine + 2-Sulfinoacetaldehyde (SABIO-RK)

Bilophila wadsworthia: taurine---pyruvate aminotransferase (EC 2.6.1.77), tpa (Q9APM5). Source: Biochemical and molecular characterization of taurine:pyruvate aminotransferase from the anaerobe Bilophila wadsworthia (PMID 11082195).
  - Pyruvate + Hypotaurine => L-Alanine + 2-Sulfinoacetaldehyde; rate law Michaelis-Menten; pH 9, 35 °C; Km(Hypotaurine) 0.0081 M, Vmax 1.3e-09 mol/s, concentration(Pyruvate) 0.01 M